Organism: Corynebacteriaceae
Source: RegPrecise 3
Regulator type: Transcription factor
Genomes: Corynebacterium efficiens YS-314 (8 genes); Corynebacterium glutamicum ATCC 13032 (8 genes)
Most common sites: GATTCCACTGAGTGGAAAT, GATTCCACTGAGTGGAATC

Regulated gene orthologs, most conserved first:
- cytP (putative cytochrome P450 hydroxylase): 2 of 2 genomes (CE0562, cg0645)
- ppsB (Putative phosphoenolpyruvate synthase/pyruvate phosphate dikinase, N-terminal domain): 2 of 2 genomes (CE0561, cg0644)
- ppsA (Putative phosphoenolpyruvate synthase/pyruvate phosphate dikinase, C-terminal domain): 2 of 2 genomes (CE0560, cg0642)
- fabG2 (putative 3-oxoacyl -[acyl-carrier protein] reductase): 2 of 2 genomes (CE0559, cg0641)
- fdxB (Ferredoxin, 2Fe-2S): 2 of 2 genomes (CE0558, cg0640)
- thcD (putative rubredoxin reductase): 2 of 2 genomes (CE0557, cg0639)
- cg0638 (hypothetical protein): 2 of 2 genomes (CE0556, cg0638)
- betB (putative betaine aldehyde dehydrogenase (BADH) oxidoreductase): 2 of 2 genomes (CE0555, cg0637)

Regulog: Cg0646 - Corynebacteriaceae
Regulator family: IclR
